CTP biosynthesis via de novo pathway in Coxiella burnetii (strain Dugway 5J108-111)

Class: Pyrimidine metabolism

Sub-pathway: CTP from UDP
Step 2 of 2: CTP synthase, gene pyrG (CBUD_0320), UniProt A9KDH0, EC 6.3.4.2
  UTP + L-glutamine + ATP + H2O = CTP + L-glutamate + ADP + phosphate + 2 H(+) [RHEA:26426]
  L-glutamine + H2O = L-glutamate + NH4(+) [RHEA:15889]
  UTP + NH4(+) + ATP = CTP + ADP + phosphate + 2 H(+) [RHEA:16597]
  Regulation: Allosterically activated by GTP, when glutamine is the substrate; GTP has no effect on the reaction when ammonia is the substrate. The allosteric effector GTP functions by stabilizing the protein conformation that binds the tetrahedral intermediate(s) formed during glutamine hydrolysis. Inhibited by the product CTP, via allosteric rather than competitive inhibition.
  Evidence for the pathway: by sequence model
